Drug: Tarlatamab (USAN)
KEGG drug D12234
Also called: Tarlatamab (genetical recombination) (JAN); Tarlatamab-dlle; Imdelltra (TN)

[Properties]
- Formula: C4664H7139N1259O1454S34
- Exact mass: 105136.3894
- Mol weight: 105201.43
- Type: Peptide Bispecific antibody
- Sequence: QVQLQESGPG LVKPSETLSL TCTVSGGSIS SYYWSWIRQP PGKCLEWIGY VYYSGTTNYN PSLKSRVTIS VDTSKNQFSL KLSSVTAADT AVYYCASIAV TGFYFDYWGQ GTLVTVSSGG GGSGGGGSGG GGSEIVLTQS PGTLSLSPGE RVTLSCRASQ RVNNNYLAWY QQRPGQAPRL LIYGASSRAT GIPDRFSGSG SGTDFTLTIS RLEPEDFAVY YCQQYDRSPL TFGCGTKLEI KSGGGGSEVQ LVESGGGLVQ PGGSLKLSCA ASGFTFNKYA MNWVRQAPGK GLEWVARIRS KYNNYATYYA DSVKDRFTIS RDDSKNTAYL QMNNLKTEDT AVYYCVRHGN FGNSYISYWA YWGQGTLVTV SSGGGGSGGG GSGGGGSQTV VTQEPSLTVS PGGTVTLTCG SSTGAVTSGN YPNWVQQKPG QAPRGLIGGT KFLAPGTPAR FSGSLLGGKA ALTLSGVQPE DEAEYYCVLW YSNRWVFGGG TKLTVLGGGG DKTHTCPPCP APELLGGPSV FLFPPKPKDT LMISRTPEVT CVVVDVSHED PEVKFNWYVD GVEVHNAKTK PCEEQYGSTY RCVSVLTVLH QDWLNGKEYK CKVSNKALPA PIEKTISKAK GQPREPQVYT LPPSREEMTK NQVSLTCLVK GFYPSDIAVE WESNGQPENN YKTTPPVLDS DGSFFLYSKL TVDKSRWQQG NVFSCSVMHE ALHNHYTQKS LSLSPGGGGS GGGGSGGGGS GGGGSGGGGS GGGGSDKTHT CPPCPAPELL GGPSVFLFPP KPKDTLMISR TPEVTCVVVD VSHEDPEVKF NWYVDGVEVH NAKTKPCEEQ YGSTYRCVSV LTVLHQDWLN GKEYKCKVSN KALPAPIEKT ISKAKGQPRE PQVYTLPPSR EEMTKNQVSL TCLVKGFYPS DIAVEWESNG QPENNYKTTP PVLDSDGSFF LYSKLTVDKS RWQQGNVFSC SVMHEALHNH YTQKSLSLSP GK (Disulfide bridge: 22-95, 44-234, 156-222, 269-345, 409-477, 506-761, 509-764, 541-601, 572-582, 647-705, 796-856, 827-837, 902-960)

[Efficacy]
- Antineoplastic

[Diseases]
- Small cell lung cancer

[Targets]
- DLL3
- CD3E

[Pathways of the targets]
- Notch signaling pathway (hsa04330)
- Th1 and Th2 cell differentiation (hsa04658)
- Pathways in cancer (hsa05200)

[Classification]
- Anatomical Therapeutic Chemical (ATC) classification > L ANTINEOPLASTIC AND IMMUNOMODULATING AGENTS > L01 ANTINEOPLASTIC AGENTS > L01F MONOCLONAL ANTIBODIES AND ANTIBODY DRUG CONJUGATES > L01FX Other monoclonal antibodies and antibody drug conjugates > L01FX33 Tarlatamab
- USP drug classification > Antineoplastics > Monoclonal Antibody/Antibody-Drug Conjugate > Anti-CD3/DLL3 Antibodies > Tarlatamab
- Therapeutic category of drugs in Japan > 4  Agents affecting cellular function > 42  Antineoplastics > 429  Miscellaneous > 4291  Other Antitumors
- Target-based classification of drugs > Cell surface molecules and ligands > Other cell surface molecules > CD molecules > CD3E
- Target-based classification of drugs > Not elsewhere classified > Environmental information processing > Notch signaling > DLL3
- New drug approvals in the USA [br08319.html] > New molecular entities and new therapeutic biological products
- New drug approvals in Europe [br08329.html] > European public assessment reports (EPAR) authorised medicine
- New drug approvals in Japan [br08318.html] > Drugs with new active ingredients
- New drug approvals in the USA, Europe and Japan [br08328.html] > Approval dates by FDA, EMA and PMDA

[Comment]
- Therapeutic category: 4291
- ATC code: L01FX33
- Product: D12234<JP/US>

[Cross-references]
- CAS: 2307488-83-9
- PubChem: 497620647
